Curated chemical-gene interactions, Comparative Toxicogenomics Database
Organism: Rattus norvegicus

The compound results in increased expression of mRNA:
- Cyp1a1, Cyp1a2 (PMID 32679240)
- Dio2, Trhr (PMID 30844666)
- Cyp2b2 (PMID 24625403)
- Cyp3a2 (PMID 20536227)

The compound results in decreased expression of mRNA:
- Dio1, Pax8, Slc5a5, Tg, Tpo, Tshr (PMID 30844666)

The compound results in increased expression of protein:
- Cyp2b1, Cyp2b2, Cyp3a2 (PMID 24625403)

The compound results in increased secretion of protein:
- Trh, Tshb (PMID 30844666)

Effects on cell and tissue processes:
- the compound results in increased glucuronosyltransferase activity, in Liver (PMID 24625403)
- the compound results in increased glutathione metabolic process, in Thyroid Gland (PMID 30844666)
- [the compound results in increased glutathione metabolic process] which results in decreased abundance of Glutathione, in Thyroid Gland (PMID 30844666)
- the compound results in increased lipid oxidation, in Thyroid Gland (PMID 30844666)
- [the compound results in increased lipid oxidation] which results in increased abundance of Malondialdehyde, in Thyroid Gland (PMID 30844666)
- the compound results in increased negative regulation of superoxide dismutase activity, in Thyroid Gland (PMID 30844666)
- the compound results in increased negative regulation of thyroid hormone generation, in Thyroid Gland (PMID 30844666)
- [the compound results in increased negative regulation of thyroid hormone generation] which results in decreased secretion of Triiodothyronine, in Thyroid Gland (PMID 30844666)
- the compound affects regulation of glucose metabolic process, in Blood (PMID 24625403)

Compound: decabromodiphenyl ethane (MeSH C491509)
